CoV2 Spike protein-ACE2
Type: complex
Organism: Homo sapiens
Identifier: SIGNOR-C254
Members: S, ACE2

Curated causal relations that act on it:
ACE2 (Angiotensin-converting enzyme 2) is a component of CoV2 Spike protein-ACE2 (complex).
  Evidence (PMID 32155444; Chlorocebus aethiops, Vero cell): We report here that ACE2 could mediate SARS-CoV-2 S-mediated entry into cells, establishing it as a functional receptor for this newly emerged coronavirus. The SARS-CoV-2 SB engages human ACE2 (hACE2) with comparable affinity to SARS-CoV SB from viral isolates associated with the 2002–2003 epidemic (i.e., binding with high affinity to hACE2). Tight binding to hACE2 could partially explain the efficient transmission of SARS-CoV-2 in humans, as was the case for SARS-CoV.

S (Spike glycoprotein, Severe acute respiratory syndrome coronavirus 2) is a component of CoV2 Spike protein-ACE2 (complex).
  Evidence (PMID 32155444; Chlorocebus aethiops, Vero cell): We report here that ACE2 could mediate SARS-CoV-2 S-mediated entry into cells, establishing it as a functional receptor for this newly emerged coronavirus. The SARS-CoV-2 SB engages human ACE2 (hACE2) with comparable affinity to SARS-CoV SB from viral isolates associated with the 2002–2003 epidemic (i.e., binding with high affinity to hACE2). Tight binding to hACE2 could partially explain the efficient transmission of SARS-CoV-2 in humans, as was the case for SARS-CoV.